Possible Homo sapiens genes, matched automatically to the figure's text: MTOR, LDHA, FASN

Caption: Tumor–microbiota metabolic interactions. (A) An overview of the tumor–microbiota metabolic interactions. The thickness of the line connecting tumor metabolites and microbiota shows the relative effects of tumor metabolites on microbiota composition. (B) A curated map of miRNA-mediated tumor–microbiota metabolic interactions. Red lines indicate the pathway upregulated in colorectal cancer relative to normal tissue. Blue lines indicate the overall downstream effects of the miRNAs or metabolites. Dotted green lines indicate the oxidative phosphorylation common in the normal cells. Dotted black lines indicate potential effects. miRNA, microRNA.
Paper: microRNA-Mediated Tumor–Microbiota Metabolic Interactions in Colorectal Cancer. Ce Yuan, et al. DNA Cell Biol. 2019 Apr 1;38(4):281-285. PMC6477581, FIG. 1.
Pathway figure: microRNA-Mediated Tumor–Microbiota Metabolic Interactions in Colorectal Cancer
